Organism: Homo sapiens

Complexes listed under this subunit:
- [this subunit] x3 [PDB; PDB:3gpc, PDB:2wd9, PDB:3eq6, PDB:2vze]

Subunit: ACSM2A